A KEGG ortholog group

Modules:
* ETEC pathogenicity signature, colonization factors (M00853)

Name of this ortholog: CFA/I fimbrial subunit D
KEGG ortholog K22854
Symbol: cfaD
